Organism: Homo sapiens
Source: UniProt tissue, tissue

Members (2):
1. PCDH11X, PCDH11Y

Category: Brain (cortex)